Reaction: S-adenosyl-L-homocysteine + H(+) + N-Acetyl-N6,O-didemethylpuromycin-5'-phosphate = S-adenosyl-L-methionine + N-Acetyl-N6,N6,O-tridemethylpuromycin-5'-phosphate
Mass and charge balanced.
Compounds:
- S-adenosyl-L-homocysteine (MNXM1102167; chebi:57856), C14H20N6O5S, charge 0, SMILES NC1=NC=NC2=C1N=CN2[C@@H]1O[C@H](CSCC[C@H]([NH3+])C(=O)[O-])[C@@H](O)[C@H]1O
- H(+) (MNXM1; mnx:PROTON), H, charge 1, SMILES [H+]
- N-Acetyl-N6,O-didemethylpuromycin-5'-phosphate (MNXM63534; keggC:C07029), C22H28N7O9P, charge 0, SMILES CNC1=NC=NC2=C1N=CN2[C@@H]1O[C@H](COP(=O)(O)O)[C@@H](NC(=O)[C@H](CC2=CC=C(O)C=C2)NC(C)=O)[C@H]1O
- S-adenosyl-L-methionine (MNXM1363767; chebi:59789), C15H23N6O5S, charge 1, SMILES C[S+](CC[C@H]([NH3+])C(=O)[O-])C[C@H]1O[C@@H](N2C=NC3=C2N=CN=C3N)[C@H](O)[C@@H]1O
- N-Acetyl-N6,N6,O-tridemethylpuromycin-5'-phosphate (MNXM63533; keggC:C07028), C21H26N7O9P, charge 0, SMILES CC(=O)N[C@@H](CC1=CC=C(O)C=C1)C(=O)N[C@H]1[C@@H](O)[C@H](N2C=NC3=C2N=CN=C3N)O[C@@H]1COP(=O)(O)O

The same reaction in each source database:
- KEGG: N-Acetyl-N6,N6,O-tridemethylpuromycin-5'-phosphate + S-Adenosyl-L-methionine <=> N-Acetyl-N6,O-didemethylpuromycin-5'-phosphate + S-Adenosyl-L-homocysteine
- ModelSEED: S-Adenosyl-L-methionine + N-Acetyl-N6,N6,O-tridemethylpuromycin-5'-phosphate = S-Adenosyl-homocysteine + H+ + N-Acetyl-N6,O-didemethylpuromycin-5'-phosphate

Names: R05673
EC numbers: 2.-.-.-
Source identifiers: KEGG R05673, ModelSEED rxn03943
MetaNetX MNXR109753
